Compound: Astilbin
KEGG compound C17449
Also called: Taxifolin 3-O-rhamnoside

Properties:
  Formula: C21H22O11
  Exact mass: 450.1162
  Mol weight: 450.39

Classification:
  Lipids > PK  Polyketides > PK12 Flavonoids > PK1214 Flavanones
  Dietary phytochemicals [br08012.html] > Flavonoids

Cross-references:
  CAS: 29838-67-3
  PubChem: 96023799
  ChEBI: 27669
  KNApSAcK: C00008703
  NIKKAJI: J490.151G
